Reaction: (R)-carvone + H(+) + NADPH = (1S,5R)-carveol + NADP(+)
Mass and charge balanced.
Compounds:
- (R)-carvone (MNXM1370994; chebi:15400), C10H14O, charge 0, SMILES C=C(C)[C@@H]1CC=C(C)C(=O)C1
- H(+) (MNXM1; mnx:PROTON), H, charge 1, SMILES [H+]
- NADPH (MNXM738702; chebi:57783), C21H26N7O17P3, charge -4, SMILES NC(=O)C1=CN([C@@H]2O[C@H](COP(=O)([O-])OP(=O)([O-])OC[C@H]3O[C@@H](N4C=NC5=C4N=CN=C5N)[C@H](OP(=O)([O-])[O-])[C@@H]3O)[C@@H](O)[C@H]2O)C=CC1
- (1S,5R)-carveol (MNXM1371224; chebi:15389), C10H16O, charge 0, SMILES C=C(C)[C@@H]1CC=C(C)[C@@H](O)C1
- NADP(+) (MNXM5; chebi:58349), C21H25N7O17P3, charge -3, SMILES NC(=O)C1=CC=C[N+]([C@@H]2O[C@H](COP(=O)([O-])OP(=O)([O-])OC[C@H]3O[C@@H](N4C=NC5=C4N=CN=C5N)[C@H](OP(=O)([O-])[O-])[C@@H]3O)[C@@H](O)[C@H]2O)=C1

The same reaction in each source database:
- KEGG: (-)-trans-Carveol + NADP+ <=> (-)-Carvone + NADPH + H+
- MetaCyc: (-)-trans-carveol + NADP+ => (-)-carvone + NADPH + H+
- Rhea: (1S,5R)-carveol + NADP(+) = (R)-carvone + NADPH + H(+)
- SABIO-RK: NADP+ + (-)-trans-Carveol = H+ + NADPH + (-)-Carvone
- ModelSEED: NADP + (-)-trans-Carveol = NADPH + H+ + Carvol

Names: (-)-trans-carveol:NADP+ oxidoreductase; (-)-trans-Carveol:NADP+ oxidoreductase; (-)-trans-carveol dehydrogenase; R03114; carveol dehydrogenase; CARVEOL-DEHYDROGENASE-RXN.m
EC numbers: 1.1.1; 1.1.1.243 (carveol dehydrogenase)
Source identifiers: KEGG R03114, MetaCyc CARVEOL-DEHYDROGENASE-RXN, Rhea 13629, SABIO-RK 2951, ModelSEED rxn02234, ModelSEED rxn19263
MetaNetX MNXR107956
